# an aldopyranose:NADP+ 1-oxidoreductase
KEGG reaction R10429

Equation:
Aldopyranose + NADP+ <=> Aldono-1,5-lactone + NADPH + H+

Compounds:
* NADPH (C00005, C21H30N7O17P3)
* NADP+ (C00006, C21H29N7O17P3)
* H+ (C00080, H)
* Aldono-1,5-lactone (C20616)
* Aldopyranose (C20655)

Substrate-product pairs:
* NADPH / NADP+ (RC00001)

Enzymes:
* aldose 1-dehydrogenase [NAD(P)+] (EC 1.1.1.359)

Cross-references:
* RHEA: 36590
